Expression of genes involved in AsA biosynthesis in L
Identification of Key Enzymes and Genes Modulating L-Ascorbic Acid Metabolism During Fruit Development of Lycium chinense by Integrating Metabolome, Transcriptome, and Physiological Analysis. Chongxin Yin, et al. Int J Mol Sci. 2024 Nov;25(21). PMC11547089, F10

Expression of genes involved in AsA biosynthesis in L. chinense fruits across three developmental stages: GF, CCF, and RRF. The AsA biosynthesis pathways examined include the L-Galactose pathway, the D-Galacturonate pathway, the L-Gulose pathway, and the Myo-inositol pathway. Nine green words represented the differential metabolites associated with AsA metabolism, while twelve red words denoted the enzymes involved in this process. The color coding indicated the accumulation levels of DAM, ranging from low (light blue) to high (purple), as well as the accumulation levels of DEG, from low (green) to high (red). The color coding indicated the accumulation levels of EN (enzyme activity), ranging from low (pink) to high (deep blue). The blocks, arranged from left to right, correspond to the GF, CCF, and RRF stages. The heatmap illustrated the normalized FPKM values, standardized by Z-score

Automatic matches of the figure's words to Homo sapiens gene names (unchecked): GALM, GALT, INPP1, MIOX
